Sodium, Dietary
Rattus norvegicus, Comparative Toxicogenomics Database, MeSH D012982

Sodium, Dietary results in increased expression of mRNA:
- Nppa (PMID 18551017)
- Tgfb1 (PMID 11682445)

Sodium, Dietary results in decreased expression of mRNA:
- Cyp11b2 (PMID 12865309)

Sodium, Dietary deficiency results in increased expression of mRNA:
- Hnrnpa2b1 (PMID 23139218)

Sodium, Dietary results in increased expression of protein:
- Nos3 (PMID 16870316)

Interactions in context:
- Carvedilol inhibits the reaction [[Sodium, Dietary co-treated with Dietary Fats] results in increased expression of COL1A1 mRNA] (PMID 11682445)
- [Sodium, Dietary co-treated with Dietary Fats] results in increased expression of COL1A1 mRNA (PMID 11682445)
- Carvedilol inhibits the reaction [[Sodium, Dietary co-treated with Dietary Fats] results in increased expression of COL3A1 mRNA] (PMID 11682445)
- [Sodium, Dietary co-treated with Dietary Fats] results in increased expression of COL3A1 mRNA (PMID 11682445)
- Carvedilol inhibits the reaction [[Sodium, Dietary co-treated with Dietary Fats] results in increased expression of FN1 mRNA] (PMID 11682445)
- [Sodium, Dietary co-treated with Dietary Fats] results in increased expression of FN1 mRNA (PMID 11682445)
- Canrenoic Acid inhibits the reaction [Sodium, Dietary deficiency results in increased expression of HNRNPA2B1 mRNA] (PMID 23139218)
- Dietary Sucrose promotes the reaction [Sodium, Dietary results in increased expression of NPPA mRNA] (PMID 18551017)
- Carvedilol inhibits the reaction [Sodium, Dietary results in increased expression of TGFB1 mRNA] (PMID 11682445)

Effects on cell and tissue processes:
- Drugs, Chinese Herbal inhibits the reaction [Sodium, Dietary results in increased regulation of blood pressure], in Cardiovascular System (PMID 8982436)
- Sodium, Dietary results in increased regulation of blood pressure, in Cardiovascular System (PMID 8982436)
